Cadmium
Corbicula fluminea, Comparative Toxicogenomics Database, MeSH D002104

Cadmium results in increased expression of mRNA:
- CAT (PMID 20549629)
- COX1 (PMID 16799862)

Cadmium results in increased expression of protein:
- ABCB1 (PMID 15084411)

Cadmium affects the expression of mRNA:
- GSTP1 (PMID 20549629)

Interactions in context:
- [Copper co-treated with Cadmium] affects the expression of CAT mRNA (PMID 20549629)
- Zinc inhibits the reaction [Cadmium results in increased expression of COX1 mRNA] (PMID 16799862)
- [Copper co-treated with Cadmium] affects the expression of GSTP1 mRNA (PMID 20549629)
